Automatic matches of the figure's words to Homo sapiens gene names (unchecked): ACO2

Caption: Schematic and simplified representation of shoot- and root-specific regulation of proteins regulating hormonal metabolism. In the shoot, application up-regulates levels, probably via up-regulation of proteins involved in the mevalonate pathway and acetyl-CoA formation. This leads to up-regulation of several -related proteins predominantly in the shoot, potentially via Tyr phosphorylation-mediated protein stabilization or other type of -dependent regulation of expression. In the root, treatment up-regulates several proteins involved in ethylene biosynthesis, resulting in rapid ethylene up-regulation as a result of root-specific accumulation. Both and ethylene are involved in the root growth response.
Paper: Proteome Analysis in Arabidopsis Reveals Shoot- and Root-Specific Targets of Cytokinin Action and Differential Regulation of Hormonal Homeostasis. Markéta Žd'árská, et al. Plant Physiol. 2013 Feb;161(2):918-930. PMC3561029, F7
Pathway figure: Schematic and simplified representation of shoot- and root-specific regulation of proteins regulating hormonal metabolism
